MNXR101281: Lactate racemase

Reaction: (R)-lactate (MNXM1371362) = (S)-lactate (MNXM1371363)
Mass and charge balanced.
Compounds:
- (R)-lactate (MNXM1371362; chebi:16004), C3H5O3, charge -1, SMILES C[C@@H](O)C(=O)[O-]
- (S)-lactate (MNXM1371363; chebi:16651), C3H5O3, charge -1, SMILES C[C@H](O)C(=O)[O-]
EC numbers: 5.1.2.1 (lactate racemase)

The same reaction in each source database:
- BiGG LacR (Lactate racemase): D-Lactate = L-Lactate
- KEGG R01450 (lactate racemase): (S)-Lactate <=> (R)-Lactate
- MetaCyc LACTATE-RACEMASE-RXN: (S)-lactate <=> (R)-lactate
- MetaCyc RXN-22603: (R)-lactic acid <=> (S)-lactic acid
- Rhea 10960: (S)-lactate = (R)-lactate
- ModelSEED rxn01057 (lactate racemase; R01450; hydroxyacid racemase; lactateracemase; lactic acid racemase; lacticoracemase): L-Lactate = D-Lactate
